Reaction: N(4)-(alpha-D-Man-(1->3)-[alpha-D-Man-(1->3)-[alpha-D-Man-(1->6)]-alpha-D-Man-(1->6)]-beta-D-Man-(1->4)-beta-D-GlcNAc-(1->4)-beta-D-GlcNAc)-L-asparaginyl-[protein] (N-glucan mannose isomer 5A1,2) + UDP-N-acetyl-alpha-D-glucosamine = N(4)-{beta-D-GlcNAc-(1->2)-alpha-D-Man-(1->3)-[alpha-D-Man-(1->3)-[alpha-D-Man-(1->6)]-alpha-D-Man-(1->6)]-beta-D-Man-(1->4)-beta-D-GlcNAc-(1->4)-beta-D-GlcNAc}-L-asparaginyl-[protein] + UDP
Not balanced or not checked.
Compounds:
- N(4)-(alpha-D-Man-(1->3)-[alpha-D-Man-(1->3)-[alpha-D-Man-(1->6)]-alpha-D-Man-(1->6)]-beta-D-Man-(1->4)-beta-D-GlcNAc-(1->4)-beta-D-GlcNAc)-L-asparaginyl-[protein] (N-glucan mannose isomer 5A1,2) (MNXM1090867; rheaG:14367)
- UDP-N-acetyl-alpha-D-glucosamine (MNXM1104529; chebi:57705), C17H25N3O17P2, charge -2, SMILES CC(=O)N[C@H]1[C@@H](OP(=O)([O-])OP(=O)([O-])OC[C@H]2O[C@@H](N3C=CC(=O)NC3=O)[C@H](O)[C@@H]2O)O[C@H](CO)[C@@H](O)[C@@H]1O
- N(4)-{beta-D-GlcNAc-(1->2)-alpha-D-Man-(1->3)-[alpha-D-Man-(1->3)-[alpha-D-Man-(1->6)]-alpha-D-Man-(1->6)]-beta-D-Man-(1->4)-beta-D-GlcNAc-(1->4)-beta-D-GlcNAc}-L-asparaginyl-[protein] (MNXM1090868; rheaG:14368)
- UDP (MNXM1102128; chebi:58223), C9H11N2O12P2, charge -3, SMILES O=C1C=CN([C@@H]2O[C@H](COP(=O)([O-])OP(=O)([O-])[O-])[C@@H](O)[C@H]2O)C(=O)N1

The same reaction in each source database:
- Rhea: N(4)-(alpha-D-Man-(1->3)-[alpha-D-Man-(1->3)-[alpha-D-Man-(1->6)]-alpha-D-Man-(1->6)]-beta-D-Man-(1->4)-beta-D-GlcNAc-(1->4)-beta-D-GlcNAc)-L-asparaginyl-[protein] (N-glucan mannose isomer 5A1,2) + UDP-N-acetyl-alpha-D-glucosamine = N(4)-{beta-D-GlcNAc-(1->2)-alpha-D-Man-(1->3)-[alpha-D-Man-(1->3)-[alpha-D-Man-(1->6)]-alpha-D-Man-(1->6)]-beta-D-Man-(1->4)-beta-D-GlcNAc-(1->4)-beta-D-GlcNAc}-L-asparaginyl-[protein] + UDP + H(+)

Names: alpha-1,3-mannosyl-glycoprotein 2-beta-N-acetylglucosaminyltransferase
EC numbers: 2.4.1.101 (alpha-1,3-mannosyl-glycoprotein 2-beta-N-acetylglucosaminyltransferase)
Source identifiers: Rhea 11456
MetaNetX MNXR165466
